Relations of Homo sapiens SPATA31D1 in Comparative Toxicogenomics Database, through Pathway Commons

SPATA31D1 is affected by Resveratrol [PMID 23557933]; benzo[a]pyrene [PMID 27901495].